Propacetamol hydrochloride
KEGG drug D08434
Also called: Pro-dafalgan (TN)

[Properties]
  Formula: C14H20N2O3. HCl
  Exact mass: 300.1241
  Mol weight: 300.78

[Efficacy]
  Analgesic, Antipyretic

[Targets]
  PTGS1 (COX1)
  PTGS2 (COX2)

[Pathways of the targets]
  Arachidonic acid metabolism (hsa00590)

[Class]
  Anti-inflammatory
  DG01981  Anilide derivative, anti-inflammatory

[Classification]
  Anatomical Therapeutic Chemical (ATC) classification > N NERVOUS SYSTEM > N02 ANALGESICS > N02B OTHER ANALGESICS AND ANTIPYRETICS > N02BE Anilides > N02BE05 Propacetamol
  Drug groups > Anti-inflammatory > DG01981  Anilide derivative, anti-inflammatory > DG00828  Propacetamol
  Target-based classification of drugs > Enzymes > Oxidoreductases (EC1) > Prostaglandin synthase > PTGS1 (COX1)
  Target-based classification of drugs > Enzymes > Oxidoreductases (EC1) > Prostaglandin synthase > PTGS2 (COX2)

[Comment]
  Aniline derivative
  Active form of prodrug: Acetaminophen
  ATC code: N02BE05
  Chemical structure group: DG00828

[Cross-references]
  CAS: 66532-86-3
  PubChem: 96025120
  LigandBox: D08434
  J-GLOBAL: J311.985H
